Relations of Homo sapiens CLDN16 in Comparative Toxicogenomics Database, through Pathway Commons
This database curates links between chemicals and genes. Its gene-to-gene pairs are inferred by rule, often only because both genes are linked to the same chemical, so the cited papers may not show a direct effect.

CLDN16 has its expression controlled by PPARA [PMID 19710929]; TGFB1 [PMID 30165855].
CLDN16 is affected by (+)-catechin [PMID 24763279]; 17beta-estradiol [PMID 23019147, 30165855]; Lactic Acid [PMID 30851411]; N(alpha)-methyl-L-tryptophan [PMID 31054353]; N-nitrosodiethylamine [PMID 21527772]; O-methyleugenol [PMID 32234424]; S-(1,2-dichlorovinyl)-L-cysteine [PMID 35811015]; benzo[a]pyrene [PMID 32234424]; cadmium dichloride [PMID 25851441]; cyclosporin A [PMID 24907557]; ethanol [PMID 23378141]; genistein [PMID 23019147]; lipopolysaccharide [PMID 35811015]; mancozeb [PMID 33396126]; paracetamol [PMID 29067470]; pirinixic acid [PMID 19710929]; zoledronic acid [PMID 24714768].